CTH (Homo sapiens): relations recorded in Recon X
Pathway Commons derived these pairs by rule from the database's reactions. Any PMIDs belong to those reactions, and may not test the pair.

CTH catalyses a step that follows the step catalysed by NUDT5 [PMID 8549746, 9451026, 10025667, 10567213, 10722730, 12717453]; PGM2 [PMID 8549746, 9451026, 10025667]; PMM1 [PMID 8549746, 9451026, 10025667].
CTH catalyses a step that precedes the step catalysed by ABCA1 [PMID 10727430, 14770309, 14770310, 15189131]; AKR1A1 [PMID 6461656, 10727430, 12009299, 12669231, 15189131]; AKR1B1 [PMID 6461656, 10727430, 12009299, 12669231, 15189131]; ALG1 [PMID 8549746, 9451026, 10025667]; ALG12 [PMID 8549746, 9451026, 10025667]; ALG2 [PMID 8549746, 9451026, 10025667]; ATG9B [PMID 10727430, 15189131, 18042542]; CDO1 [PMID 10212249, 10727430, 14514920, 15189131, 17135237, 19261609]; CTPS1 [PMID 6461656, 10727430, 15189131]; DCTD [PMID 6461656, 7642519, 7685356, 10727430, 15189131]; GCLC [PMID 7826375, 9675072, 10212249, 10515893, 10727430, 10733484 and 3 more]; GCLM [PMID 7826375, 9675072, 10212249, 10515893, 10727430, 10733484 and 3 more]; GLUL [PMID 6461656, 8551033, 9359847, 10212249, 10727430, 15189131 and 2 more]; GMDS [PMID 8549746, 9451026, 10025667]; GOT1 [PMID 7113743, 10212249, 10727430, 15189131, 19261609, 23600844 and 1 more]; HIBCH [PMID 3888072, 6461656, 10727430, 15189131]; LDHA [PMID 10108, 21765, 6461656, 10727430, 11276087, 15189131 and 2 more]; LDHAL6A [PMID 10108, 21765, 6461656, 10727430, 15189131, 19261609 and 1 more]; LDHAL6B [PMID 10108, 21765, 6461656, 10727430, 15189131, 19261609 and 1 more]; LDHB [PMID 10108, 21765, 6461656, 10727430, 11276087, 15189131 and 2 more]; LGSN [PMID 6461656, 10727430, 15189131]; NOS3 [PMID 10727430, 15189131, 18042542]; PGM2 [PMID 8549746, 9451026, 10025667]; PMM1 [PMID 8549746, 9451026, 10025667]; PNPO [PMID 6380540, 6461656, 10727430, 15189131].
CTH catalyses a step that precedes the step catalysed by PPCS [PMID 10212249, 10727430, 11923312, 12906824, 15189131, 19261609]; RHBG [PMID 1417776, 6461656, 8595899, 10444453, 10727430, 11024028 and 4 more]; RPL36A [PMID 10727430, 11923312, 12906824, 15189131, 15893380]; SLC12A1 [PMID 6461656, 7629105, 8640224, 10617769, 10727430, 12657561 and 2 more]; SLC12A4 [PMID 6461656, 8663127, 10187864, 10347194, 10600773, 10727430 and 3 more]; SLC12A6 [PMID 6461656, 8663127, 10187864, 10347194, 10600773, 10727430 and 3 more]; SLC12A7 [PMID 6461656, 8663127, 10187864, 10347194, 10600773, 10727430 and 3 more]; SLC1A4 [PMID 10727430, 14530974, 15189131]; SLC1A5 [PMID 10727430, 14530974, 15189131]; SLC24A2 [PMID 6461656, 9478004, 10484410, 10662833, 10727430, 11294880 and 3 more]; SLC38A5 [PMID 10727430, 12845534, 15189131, 18195088]; SLC3A2 [PMID 10727430, 10734121, 10863037, 14770310, 15189131]; SLC43A2 [PMID 10727430, 14624363, 15189131, 15659399]; SLC7A10 [PMID 10727430, 10734121, 10863037, 14770310, 15189131]; SLC7A5 [PMID 10727430, 14770309, 14770310, 15189131]; SLC7A6 [PMID 10727430, 14770309, 14770310, 15189131]; SLC7A8 [PMID 10727430, 10734121, 10863037, 14770310, 15189131]; SLC9A1 [PMID 2536298, 2581505, 6461656, 7631746, 8199403, 8595899 and 4 more]; SLC9A2 [PMID 2536298, 2581505, 6461656, 7631746, 8199403, 8595899 and 4 more]; SLC9A3 [PMID 2536298, 2581505, 6461656, 7631746, 8199403, 8595899 and 4 more]; UEVLD [PMID 10108, 21765, 6461656, 10727430, 15189131].
CTH controls consumption of D-mannose 1-phosphate [PMID 8549746, 9451026, 10025667]; GDP-alpha-D-mannose(2-) [PMID 8549746, 9451026, 10025667]; L-cystathionine [PMID 10212249, 10727430, 15189131, 19261609]; L-selenocystathionine [PMID 6456763, 6461656].
CTH controls production of 2-oxobutanoate [PMID 6461656, 10212249, 10727430, 15189131, 19261609, 23600844]; D-mannose 1-phosphate [PMID 8549746, 9451026, 10025667]; GDP-alpha-D-mannose(2-) [PMID 8549746, 9451026, 10025667]; L-cysteine [PMID 10727430, 15189131]; ammonium [PMID 6461656, 10212249, 10727430, 15189131, 19261609, 23600844]; selenocysteine [PMID 6461656].